RXRB (retinoid X receptor, beta)
Signalling relations curated in SPIKE. Organism: Homo sapiens.

Member of: RXR (family)
Interacts with: NR0B2 (IP) [PMID 16189514]; RARA (IP) [PMID 1310259, 16189514, 16713569]; NR4A2 (IP) [PMID 16189514]; THRA (IP) [PMID 16189514]; NRIP1 (IP) [PMID 16189514]; RARG [PMID 1310259]; NR1H2 (IP) [PMID 16189514]; RARB [PMID 1310259]; SPOP (IP) [PMID 16189514]; NR1I2 (IP) [PMID 16189514]